Pathway figure: Effects of alcohol on one carbon metabolism and DNA methylation
Paper: Gestational Alcohol Exposure Altered DNA Methylation Status in the Developing Fetus. Chanchal Mandal, et al. Int J Mol Sci. 2017 Jul;18(7):1386. PMC5535879, F3

Caption: Effects of alcohol on one carbon metabolism and DNA methylation. Folic acid starts the folate cycle by converted itself to tetrahydrofolate (THF). THF is then converted to 5-methylene-THF (5-MTHF) to donate one carbon through the methylation of homocysteine (HCY) by methionine synthase (MS). The methionine cycle starts with the acceptation of the carbon from the folate cycle to form methionine (MET). s-adenosylmethionine (SAM) is formed from MET through the action of methionine adenyltransferase (MAT). SAM is further demethylated by donating the methyl group to Cytosine residue of DNA (in presence of DNMTs) and form s-adenosylhomocysteine (SAH). After deadenylation of SAH by s-adenosyl homocysteine hydrolase (SAHH), SAH is returned back to homocysteine and completes a full turn of the methionine cycle. HCY can also enter in to the transsulfuration pathway to form glutathione (GSH). Maternal heavy drinking reduces folate level (1), and cause inhibition of MS (2) and MAT (3), resulting low level of SAM. Reduction of SAM may cause induction of SAH which inhibits DNMTs (4) and causing global hypomethylation of DNA. Elevated HCY level produces GSH which is rapidly depleted by ethanol (5) and shifts the reaction from homocysteine cycle to transsulfuration pathway, causing further global hypomethylation of DNA. BHMT: betaine homocysteine methyltransferase.
